MNXR167243: reaction in the MetaNetX namespace

Reaction: malonyl-CoA (MNXM1106093) + (12Z,15Z,18Z,21Z,24Z,27Z)-triacontahexaenoyl-CoA (MNXM145937) + H(+) (MNXM1) = CO2 (MNXM13) + 3-oxo-(14Z,17Z,20Z,23Z,26Z,29Z)-dotriacontahexaenoyl-CoA (MNXM146090) + CoA (MNXM727276)
Mass and charge balanced.
Compounds:
- malonyl-CoA (MNXM1106093; chebi:57384), C24H33N7O19P3S, charge -5, SMILES CC(C)(COP(=O)([O-])OP(=O)([O-])OC[C@H]1O[C@@H](N2C=NC3=C2N=CN=C3N)[C@H](O)[C@@H]1OP(=O)([O-])[O-])[C@@H](O)C(=O)NCCC(=O)NCCSC(=O)CC(=O)[O-]
- (12Z,15Z,18Z,21Z,24Z,27Z)-triacontahexaenoyl-CoA (MNXM145937; chebi:74315), C51H78N7O17P3S, charge -4, SMILES CC/C=C\C/C=C\C/C=C\C/C=C\C/C=C\C/C=C\CCCCCCCCCCC(=O)SCCNC(=O)CCNC(=O)[C@H](O)C(C)(C)COP(=O)([O-])OP(=O)([O-])OC[C@H]1O[C@@H](N2C=NC3=C2N=CN=C3N)[C@H](O)[C@@H]1OP(=O)([O-])[O-]
- H(+) (MNXM1; mnx:PROTON), H, charge 1, SMILES [H+]
- CO2 (MNXM13; chebi:16526), CO2, charge 0, SMILES O=C=O
- 3-oxo-(14Z,17Z,20Z,23Z,26Z,29Z)-dotriacontahexaenoyl-CoA (MNXM146090; chebi:74316), C53H80N7O18P3S, charge -4, SMILES CC/C=C\C/C=C\C/C=C\C/C=C\C/C=C\C/C=C\CCCCCCCCCCC(=O)CC(=O)SCCNC(=O)CCNC(=O)[C@H](O)C(C)(C)COP(=O)([O-])OP(=O)([O-])OC[C@H]1O[C@@H](N2C=NC3=C2N=CN=C3N)[C@H](O)[C@@H]1OP(=O)([O-])[O-]
- CoA (MNXM727276; chebi:57287), C21H32N7O16P3S, charge -4, SMILES CC(C)(COP(=O)([O-])OP(=O)([O-])OC[C@H]1O[C@@H](N2C=NC3=C2N=CN=C3N)[C@H](O)[C@@H]1OP(=O)([O-])[O-])[C@@H](O)C(=O)NCCC(=O)NCCS

The same reaction in each source database:
- Rhea 36979: (12Z,15Z,18Z,21Z,24Z,27Z)-triacontahexaenoyl-CoA + malonyl-CoA + H(+) = 3-oxo-(14Z,17Z,20Z,23Z,26Z,29Z)-dotriacontahexaenoyl-CoA + CO2 + CoA
